Reaction: (+)-sesamin (MNXM725948) + [Oxidized NADPH---hemoprotein reductase] (MNXM729103) + 2 H2O (WATER) = [Reduced NADPH---hemoprotein reductase] (MNXM728239) + O2 (MNXM735438) + (+)-piperitol (MNXM7909)
Not balanced or not checked.
Compounds:
- (+)-sesamin (MNXM725948; chebi:66470), C20H18O6, charge 0, SMILES C1=CC2=C(C=C1[C@H]1OC[C@H]3[C@@H]1CO[C@@H]3C1=CC3=C(C=C1)OCO3)OCO2
- [Oxidized NADPH---hemoprotein reductase] (MNXM729103; keggC:C03161)
- H2O (WATER; mnx:WATER), H2O, charge 0, SMILES [H]O[H]
- [Reduced NADPH---hemoprotein reductase] (MNXM728239; keggC:C03024)
- O2 (MNXM735438; chebi:15379), O2, charge 0, SMILES O=O
- (+)-piperitol (MNXM7909; chebi:141003), C20H20O6, charge 0, SMILES COC1=C(O)C=CC([C@H]2OC[C@H]3[C@@H]2CO[C@@H]3C2=CC3=C(C=C2)OCO3)=C1

The same reaction in each source database:
- KEGG: (+)-Piperitol + [Reduced NADPH---hemoprotein reductase] + Oxygen <=> Sesamin + [Oxidized NADPH---hemoprotein reductase] + 2 H2O

Names: (+)-piperitol,[reduced NADPH-hemoprotein reductase]:oxygen oxidoreductase (cyclizing); (+)-piperitol/(+)-sesamin synthase
EC numbers: 1.14.19.74 ((+)-piperitol/(+)-sesamin synthase)
Source identifiers: KEGG R12154
MetaNetX MNXR163678
